Toll-like receptor family
Class: catalytic receptor

Members:
- TLR1: TLR1 (toll like receptor 1)
- TLR2: TLR2 (toll like receptor 2)
- TLR3: TLR3 (toll like receptor 3)
- TLR4: TLR4 (toll like receptor 4)
- TLR5: TLR5 (toll like receptor 5)
- TLR6: TLR6 (toll like receptor 6)
- TLR7: TLR7 (toll like receptor 7)
- TLR8: TLR8 (toll like receptor 8)
- TLR9: TLR9 (toll like receptor 9)
- TLR10: TLR10 (toll like receptor 10)
- TLR11